Pathway figure: Schematic summarizing the canonical Wnt/Beta-catenin signaling pathway
Paper: Stress Can Induce Bovine Alpha-Herpesvirus 1 (BoHV-1) Reactivation from Latency. Fouad El-Mayet, et al. Viruses. 2024 Nov;16(11). PMC11599084, F2
Candidate Homo sapiens genes, from OCR of the figure and alias matching: WNT1, WNT2, WNT2B, WNT3, WNT3A, WNT4, WNT6, WNT7A, WNT7B, WNT8A, WNT8B, WNT9A, WNT9B, WNT10A, WNT10B, WNT11, WNT16, WNT5A, WNT5B, RPSA, LRP1, PTPRA, MVP, FZD1, FZD10, FZD2, FZD3, FZD4, FZD5, FZD6, FZD7, FZD8, FZD9, GSK3A, GSK3B, CSNK1A1, AXIN1, AXIN2, APC, PROC, AKT1, AKT2, AKT3, HNF4A

Caption: Schematic summarizing the canonical Wnt/β-catenin signaling pathway. For details, see the above, which describes this pathway
